RbsR regulon
Edwardsiella tarda EIB202, RegPrecise 3

Biological process: Ribose utilization
Effector: Ribose
Regulator family: LacI
Regulator locus tag: ETAE_3511
Regulog: RbsR - Enterobacteriales
Regulator type: Transcription factor
Regulation mode: repressor
Size: 6 genes in 1 operons
Method: comparative genomics reconstruction; positions are relative to the first gene's start codon

Regulated operons:
Operon rbsD-rbsA-rbsC-rbsB-rbsK-rbsR
  Site: ATAGCGAAACGTTTCGCTGG at -31 (score 7)
  rbsD (ETAE_3516): D-ribose pyranase (D-ribose mutarotase) (EC 5.5.1.n1)
  rbsA (ETAE_3515): Ribose ABC transport system, ATP-binding protein RbsA (TC 3.A.1.2.1)
  rbsC (ETAE_3514): Ribose ABC transport system, permease protein RbsC (TC 3.A.1.2.1)
  rbsB (ETAE_3513): Ribose ABC transport system, periplasmic ribose-binding protein RbsB (TC 3.A.1.2.1)
  rbsK (ETAE_3512): Ribokinase (EC 2.7.1.15)
  rbsR (ETAE_3511): Transcriptional repressor of ribose utilization, LacI family
